Compound: alpha-Isopropylmalate
KEGG compound C02504
Also called: (2S)-2-Isopropylmalate; (2S)-2-Hydroxy-2-isopropylsuccinic acid; 2-Isopropylmalic acid; 3-Carboxy-3-hydroxy-4-methylpentanoate; 3-Carboxy-3-hydroxyisocaproate; (2S)-2-Isopropylmalic acid

[Properties]
  Formula: C7H12O5
  Exact mass: 176.0685
  Mol weight: 176.17

[Reactions]
  alpha-Isopropylmalate + CoA <=> Acetyl-CoA + 3-Methyl-2-oxobutanoic acid + H2O (R01213, EC 2.3.3.13)
  alpha-Isopropylmalate <=> 2-Isopropylmaleate + H2O (R03968, EC 4.2.1.33)
  (2R,3S)-3-Isopropylmalate <=> alpha-Isopropylmalate (R10170, EC 4.2.1.33)

[Pathways]
  Valine, leucine and isoleucine biosynthesis (map00290)
  Pyruvate metabolism (map00620)
  Metabolic pathways (map01100)
  Biosynthesis of secondary metabolites (map01110)
  2-Oxocarboxylic acid metabolism (map01210)
  Biosynthesis of amino acids (map01230)

[Modules]
  Leucine biosynthesis, 2-oxoisovalerate => 2-oxoisocaproate (M00432)

[Classification]
  Lipids > FA  Fatty acyls > FA01 Fatty Acids and Conjugates > FA0117 Dicarboxylic acids

[Cross-references]
  PubChem: 5516
  ChEBI: 1178 35128
  LIPIDMAPS: LMFA01170083
  KNApSAcK: C00019690
  PDB-CCD: VPM[PDBj]
  J-GLOBAL: J319.987H
